phenylpropanoids methylation (ice plant) (part 2 of 3)

Organisms with evidence: Mesembryanthemum crystallinum
Source: PlantCyc 17.0

Reaction steps (part 2 of 3):
6. S-adenosyl-L-methionine + laricitrin => syringetin + S-adenosyl-L-homocysteine + H+ (EC 2.1.1.267; RXN-8452)
   enzyme: laricitrin 5'-O-methyltransferase [Mesembryanthemum crystallinum], encoded by G-27147; activated by Co2+, Ca2+, Zn2+, Mg2+; inhibited by Cu2+; evidence: PMID 12941960, 18342334. Note: The cDNA encoding for a cation (Mg2+) dependent phenylpropanoid and flavonoid O-methyltransferase (PFOMT) was identified by screening a cDNA library generated from irradiated leaves of Mesembryanthemum crystallinum using the caffeoyl-CoA OMT (CCoAOMT) from Stellaria longipes as probe. The gene was recombinant expressed in E. coli, partially purified and catalytic properties of the enzyme determined. Both partially purified native PFOMT and partially purified heterologous PFOMT were functional characterized and confirmed the promiscuous nature of the enzyme(s) with regard to substrate specificity which distinguishes PFOMT from the other members of the more substrate specific class I OMT's. It could be demonstrated that the recombinant PFOMT catalyzed single as well as dual O-methylation(s) with alternating regio-specificity in dependence on the substrates. However, PFOMT catalyzed O-methylation was restricted to the meta-position of aromatic vicinal dihydroxy groups. PFOMT catalyzed the single O-methylation of the flavonoid quercetin to yield isorhamnetin as well as the phenylpropanoids trans-caffeate, 1-O-caffeoyl-β-D-glucose and caffeoyl-CoA to form ferulate, 1-O-feruloyl-β-D-glucose and feruloyl-CoA, respectively. Especially the O-methylation of 1-O-caffeoyl-β-D-glucose is very unique and had not yet been reported. Furthermore, PFOMT catalyzed dual sequential O-methylations of the flavonoids quercetagetin, myricetin and gossypetin generating quercetagetin 3',6-dimethyl ether, syringetin and gossypetin 3',8-dimethyl ether via corresponding monomethylated intermediates which is also a unique feature of the PFOMT compared to other class I OMT's. The PFOMT has been suggested to form a subclade within the class I OMT's based on its broad substrate acceptance and phylogenetic analysis. Using site-directed mutagenesis, in silico docking experiments and crystalized PFOMT the reason behind the broad substrate range catalyzed by the dimeric PFOMT was found to lay in the structure of the N-terminus and a variable loop near the C-terminus. Only small changes in these two regions transformed the broad substrate specificity of the PFOMT into the narrow substrate specificity of a CCoAOMT.
   enzyme: myricetin O-methyltransferase [Catharanthus roseus], encoded by CrOMT2; evidence: PMID 12482447. Note: The enzyme catalyzing the 3'- and 5'-methylation of the B-ring in myricetin to form syringetin via laricitrin has been isolated from cell suspension cultures of Catharanthus roseus. The molecular function was confirmed through recombinant expression of the enzyme in E. coli. The enzyme, i.e. myricetin O-methyltransferase catalyzed two successive O-methylations of the same substrate, which is not commonly found among methyltransferases. Beside myricetin its dihydro-derivative dihydromyricetin was also accepted as substrate and successively O-methylated at the 3'-and 5'-position.
   enzyme: laricitrin 5'-O-methyltransferase [Oryza sativa], encoded by ROMT-15; evidence: PMID 16412485, 17943312. Note: The ROMT-15 gene was one of 19 genes an O-methyltransferase (OMT) domain found in the rice genome. It was one of only two class I OMTs, which resemble EC 2.1.1.104, caffeoyl-CoA O-methyltransferase. Real-time PCR showed that the gene was expressed in stem and roots more than in other tissues. The gene was later cloned with as a glutathione S-transferase (GST) tag and expressed in Escherichia coli, and the recombinant protein was purified. Assays with potential substrates showed that the enzyme was active with both trans-caffeoyl-CoA and flavonoids. had the highest activity with 7,8-dihydroxyflavone, followed by myricetin, trans-caffeoyl-CoA, luteolin, tricetin, and 5-hydroxyferulate. The enzyme could not utilize the flavanones (2S)-naringenin, (+)-taxifolin and (2S)-eriodictyol, the flavone apigenin, and the flavonol kaempferol, suggesting that 2,3-double bond and hydroxyl groups at positions 3' and 4' are both required for catalytic activity. When acting on most flavonoids, the enzyme catalyzed a 3'-hydroxylation. However, after acting on tricetin and on myricetin, forming selgin and laricitrin, respectively, the enzyme catalyzed the 5'-hydroxylation of the prduct, forming tricin and syringetin, respectively. This activity is known as EC 2.1.1.175, tricin synthase. Unlike the wheat enzyme EC 2.1.1.169, tricetin 3′,4′,5′-O-trimethyltransferase, the enzyme did not catalyze a third hydroxylation reaction on tricin. The activity of the enzyme is metal-dependent, and Mg2+ is the best cation for catalytic activity, followed by Co2+ and Mn2+.
   enzyme: laricitrin 5'-O-methyltransferase [Solanum habrochaites], encoded by MOMT1; evidence: PMID 21343428. Note: Utilizing a bioinformatics approach by screening a trichome EST library from secreting and storage glands of Solanum habrochaites a flavonol 3'/5'-methyltransferase (MOMT1) was identified and biochemically characterized. The cDNA encoding the flavonol 3'/5'-methyltransferase was expressed in Escherichia coli, purified to near homogeneity and its catalytic data obtained in assays with a collection of non-methylated and partially methylated flavonols. MOMT1 was able to methylate the 3'-position of myricetin to form laricitrin and further methylate the 5'-position of laricitrin yielding syringetin. In addition MOMT1 from Solanum habrochaites catalyzed the 3'-position of quercetin forming isorhamnetin, 3-O-methylquercetin to generate 3,3'-dimethylquercetin and rhamnetin yielding 7,3'-dimethylquercetin. However, MOMT1 did not methylate kaempferol or derivatives thereof confirming the classification as 3'/5'-methyltransferase. The flavonol 3'/5'-methyltransferase was active without Mg2+ or Mn2+. MOMT1 was only found in trichomes of Solanum habrochaites and was 3 to 12 fold higher expressed in secreting glands (type 1/4 glands) than in storage glands (type 6 glands).
7. S-adenosyl-L-methionine + (E)-caffeoyl-CoA => H+ + feruloyl-CoA + S-adenosyl-L-homocysteine (EC 2.1.1.104; CAFFEOYL-COA-O-METHYLTRANSFERASE-RXN)
   enzyme: caffeoyl-CoA 3-O-methyltransferase [Mesembryanthemum crystallinum], encoded by G-27147; activated by Zn2+, Ca2+, Co2+, Mg2+; inhibited by Cu2+; evidence: PMID 12941960, 18342334. Note: The cDNA encoding for a cation (Mg2+) dependent phenylpropanoid and flavonoid O-methyltransferase (PFOMT) was identified by screening a cDNA library generated from irradiated leaves of Mesembryanthemum crystallinum using the caffeoyl-CoA OMT (CCoAOMT) from Stellaria longipes as probe. The gene was recombinant expressed in E. coli, partially purified and catalytic properties of the enzyme determined. Both partially purified native PFOMT and partially purified heterologous PFOMT were functional characterized and confirmed the promiscuous nature of the enzyme(s) with regard to substrate specificity which distinguishes PFOMT from the other members of the more substrate specific class I OMT's. It could be demonstrated that the recombinant PFOMT catalyzed single as well as dual O-methylation(s) with alternating regio-specificity in dependence on the substrates. However, PFOMT catalyzed O-methylation was restricted to the meta-position of aromatic vicinal dihydroxy groups. PFOMT catalyzed the single O-methylation of the flavonoid quercetin to yield isorhamnetin as well as the phenylpropanoids trans-caffeate, 1-O-caffeoyl-β-D-glucose and caffeoyl-CoA to form ferulate, 1-O-feruloyl-β-D-glucose and feruloyl-CoA, respectively. Especially the O-methylation of 1-O-caffeoyl-β-D-glucose is very unique and had not yet been reported. Furthermore, PFOMT catalyzed dual sequential O-methylations of the flavonoids quercetagetin, myricetin and gossypetin generating quercetagetin 3',6-dimethyl ether, syringetin and gossypetin 3',8-dimethyl ether via corresponding monomethylated intermediates which is also a unique feature of the PFOMT compared to other class I OMT's. The PFOMT has been suggested to form a subclade within the class I OMT's based on its broad substrate acceptance and phylogenetic analysis. Using site-directed mutagenesis, in silico docking experiments and crystalized PFOMT the reason behind the broad substrate range catalyzed by the dimeric PFOMT was found to lay in the structure of the N-terminus and a variable loop near the C-terminus. Only small changes in these two regions transformed the broad substrate specificity of the PFOMT into the narrow substrate specificity of a CCoAOMT.
   enzyme: caffeoyl-CoA O-methyltransferase [Oryza sativa], encoded by ROMT-15; evidence: PMID 16412485, 17943312. Note: The ROMT-15 gene was one of 19 genes an O-methyltransferase (OMT) domain found in the rice genome. It was one of only two class I OMTs, which resemble EC 2.1.1.104, caffeoyl-CoA O-methyltransferase. Real-time PCR showed that the gene was expressed in stem and roots more than in other tissues. The gene was later cloned with as a glutathione S-transferase (GST) tag and expressed in Escherichia coli, and the recombinant protein was purified. Assays with potential substrates showed that the enzyme was active with both trans-caffeoyl-CoA and flavonoids. had the highest activity with 7,8-dihydroxyflavone, followed by myricetin, trans-caffeoyl-CoA, luteolin, tricetin, and 5-hydroxyferulate. The enzyme could not utilize the flavanones (2S)-naringenin, (+)-taxifolin and (2S)-eriodictyol, the flavone apigenin, and the flavonol kaempferol, suggesting that 2,3-double bond and hydroxyl groups at positions 3' and 4' are both required for catalytic activity. When acting on most flavonoids, the enzyme catalyzed a 3'-hydroxylation. However, after acting on tricetin and on myricetin, forming selgin and laricitrin, respectively, the enzyme catalyzed the 5'-hydroxylation of the prduct, forming tricin and syringetin, respectively. This activity is known as EC 2.1.1.175, tricin synthase. Unlike the wheat enzyme EC 2.1.1.169, tricetin 3′,4′,5′-O-trimethyltransferase, the enzyme did not catalyze a third hydroxylation reaction on tricin. The activity of the enzyme is metal-dependent, and Mg2+ is the best cation for catalytic activity, followed by Co2+ and Mn2+.
   enzyme: caffeoyl-CoA O-methyltransferase [Arabidopsis thaliana], encoded by CCoAOMT1 (AT4G34050). Note: Arabidopsis plants accumulate scopoletin, predominantly in roots. The caffeoyl-CoA O-methyltransferase, CCoAOMT1 (At4G34050), is involved in producing the precursor feruloyl-CoA. The amount of scopoletin in CCoAOMT1 mutant plant roots was only 30% of the level in wild-type roots. In an in vitro assay of the recombinant CCoAOMT1, caffeoyl-CoA was shown a good substrate. In contrast, the enzyme activity with caffeic acid was only 5% of the activity with caffeoyl-CoA.
   enzyme: Caffeoyl-CoA O-methyltransferase [Medicago sativa], encoded by CAMT_MEDSA; evidence: PMID 11158530. Note: Transgenic alfalfa plants harboring caffeoyl coenzyme A O-methyltransferase (CCoAOMT) cDNA sequences under control of the bean phenylalanine ammonia-lyase PAL2 promoter were generated and characterized. Strong downregulation of CCoAOMT led to reduced lignin levels, a reduction in G units without reduction in S units, and increases in beta-5 linked dimers of G units. Accumulation of soluble caffeic acid beta-d-glucoside were also determined in CCoAOMT downregulated plants. The results suggest that CCoAOMT does not significantly contribute to the 3-O-methylation step in S lignin biosynthesis in alfalfa.
   enzyme: caffeoyl-CoA 3-O methyltransferase [Coffea canephora], encoded by CCoAOMT1. Note: A cDNA clone was isolated from tissues of C. caenophora. The cDNA was recombinantly expresed in E.coli and the protein was purified by GST tag chromatography. The recombinant protein was shown to be a Caffeoyl-CoA 3-O methyltransferase. The transcript levels peak at the green and yellow stages and falling at the red stage and is expressed in all the tissues examined.
   enzyme: caffeoyl-CoA-O-methyltransferase [Capsicum chinense], encoded by CCoAOMT. Note: A cDNA clone was isolated from habanero Capsicum chinense placenta. Transcript accumulation of CCoAOMT was seen in the placental tissue at three different fruit maturity stages. The molecular weight of the protein was determined at 39.6 kDa and it was shown to catalyze the conversion of (E)-caffeoyl-CoA to feruloyl-CoA.
   enzyme: caffeoyl-CoA O-methyltransferase [Arabidopsis thaliana], encoded by AT1G67990; evidence: PMID 19077165. Note: At1G67990 was expressed in E. coli, purified and analyzed for enzyme activity. The recombinant enzyme was found to catalyze the methylation of caffeoyl-CoA, trihydroxyferuloyl spermidine and tricaffeoyl spermidine. Mono- and di-methylated intermediates were identified, in addition to the tri-methylated products. It is noteworthy that although in vitro enzyme assays detected At1G67990 activity with tricaffeoyl spermidine, there may be other unknown methyltransferases involved in the O-methylation of tricaffeoyl spermidine in vivo. This was indicated in At1G67990 RNAi silenced mutants, where trihydroxyferuloyl spermidine was increasingly accumulated, but no accumulation of tricaffeoyl spermidine was found.
   enzyme: caffeoyl-CoA O-methyltransferase [Arabidopsis thaliana], encoded by AT4G26220; evidence: PMID 23416302, 23644174. Note: The CCoAOMT7 (AT4G26220) gene of Arabidopsis thaliana col belongs to a group of Mg2+-dependent low molecular weight (23–27 kDa) methyltransferases with a preference for caffeoyl coenzyme A esters known as CCoAOMTs. The gene was cloned and functionally expressed in Escherichia coli, and the recombinant protein was purified to homogeneity. The purified protein was able to methylate trans-caffeoyl-CoA as expected, but was much more active with luteolin (3-fold) and quercetin (2-fold). The enzyme was also active with the flavanone (2S)-eriodictyol (at half the activity with trans-caffeoyl-CoA). Rather unusally, the enzyme could methylate this substrate at either the 3' or 4' positions,forming homoeriodictyol and (2S)-hesperetin, respectively. The was used as part of an engineered pathway for the production of scopoletin. The recombinant E. coli strain was able to produce 6.6 mg/L scopoletin in 60 h when 1 mM trans-caffeate was fed, indicating that the enzyme is functional in vivo and can utilize the Escherichia coli endogenous S-adenosyl-L-methionine as the methyl donor.
   enzyme: Caffeoyl coenzyme A O-methyltransferase [Linum usitatissimum], encoded by Lus10019841.g. Note: Caffeoyl coenzyme A O-methyltransferase (CCoAOMT, EC 2.1.1.104) down-regulated-flax (Linum usitatissimum) plants were generated using an antisense strategy and functionally characterized. Chemical analyses (acetyl bromide and thioacidolysis) revealed that the lignin quantity was reduced and that the Syringyl/Guaïacyl (S/G) lignin monomer ratio was modified in the non-condensed lignin fraction of two independent down-regulated lines. In addition UV microspectroscopy also indicated that CCoAOMT down-regulation induced changes in xylem cell-wall structure and the lignin fractions. Recombinant flax CCoAOMT protein was produced and its affinity for different potential substrates evaluated. Results indicated that the preferred substrate was caffeoyl coenzyme A, followed by 5-hydroxyconiferaldehyde suggesting that flax CCoAOMT possesses a small, but probably significant 5' methylating activity, in addition to a more usual 3' methylating activity [PMID 19004632].
8. S-adenosyl-L-methionine + 1-O-caffeoyl-β-D-glucose => 1-O-feruloyl-β-D-glucose + S-adenosyl-L-homocysteine + H+ (EC 2.1.1; RXN-15537)
   enzyme: caffeoylglucose 3-O-methyltransferase [Mesembryanthemum crystallinum], encoded by G-27147; activated by Co2+, Zn2+, Mg2+, Ca2+; inhibited by Cu2+; evidence: PMID 12941960, 18342334. Note: The cDNA encoding for a cation (Mg2+) dependent phenylpropanoid and flavonoid O-methyltransferase (PFOMT) was identified by screening a cDNA library generated from irradiated leaves of Mesembryanthemum crystallinum using the caffeoyl-CoA OMT (CCoAOMT) from Stellaria longipes as probe. The gene was recombinant expressed in E. coli, partially purified and catalytic properties of the enzyme determined. Both partially purified native PFOMT and partially purified heterologous PFOMT were functional characterized and confirmed the promiscuous nature of the enzyme(s) with regard to substrate specificity which distinguishes PFOMT from the other members of the more substrate specific class I OMT's. It could be demonstrated that the recombinant PFOMT catalyzed single as well as dual O-methylation(s) with alternating regio-specificity in dependence on the substrates. However, PFOMT catalyzed O-methylation was restricted to the meta-position of aromatic vicinal dihydroxy groups. PFOMT catalyzed the single O-methylation of the flavonoid quercetin to yield isorhamnetin as well as the phenylpropanoids trans-caffeate, 1-O-caffeoyl-β-D-glucose and caffeoyl-CoA to form ferulate, 1-O-feruloyl-β-D-glucose and feruloyl-CoA, respectively. Especially the O-methylation of 1-O-caffeoyl-β-D-glucose is very unique and had not yet been reported. Furthermore, PFOMT catalyzed dual sequential O-methylations of the flavonoids quercetagetin, myricetin and gossypetin generating quercetagetin 3',6-dimethyl ether, syringetin and gossypetin 3',8-dimethyl ether via corresponding monomethylated intermediates which is also a unique feature of the PFOMT compared to other class I OMT's. The PFOMT has been suggested to form a subclade within the class I OMT's based on its broad substrate acceptance and phylogenetic analysis. Using site-directed mutagenesis, in silico docking experiments and crystalized PFOMT the reason behind the broad substrate range catalyzed by the dimeric PFOMT was found to lay in the structure of the N-terminus and a variable loop near the C-terminus. Only small changes in these two regions transformed the broad substrate specificity of the PFOMT into the narrow substrate specificity of a CCoAOMT.
9. S-adenosyl-L-methionine + trans-caffeate => H+ + ferulate + S-adenosyl-L-homocysteine (EC 2.1.1.68; RXN-1104)
   enzyme: caffeate 3-O-methyltransferase [Mesembryanthemum crystallinum], encoded by G-27147; activated by Co2+, Mg2+, Ca2+, Zn2+; inhibited by Cu2+; evidence: PMID 12941960, 18342334. Note: The cDNA encoding for a cation (Mg2+) dependent phenylpropanoid and flavonoid O-methyltransferase (PFOMT) was identified by screening a cDNA library generated from irradiated leaves of Mesembryanthemum crystallinum using the caffeoyl-CoA OMT (CCoAOMT) from Stellaria longipes as probe. The gene was recombinant expressed in E. coli, partially purified and catalytic properties of the enzyme determined. Both partially purified native PFOMT and partially purified heterologous PFOMT were functional characterized and confirmed the promiscuous nature of the enzyme(s) with regard to substrate specificity which distinguishes PFOMT from the other members of the more substrate specific class I OMT's. It could be demonstrated that the recombinant PFOMT catalyzed single as well as dual O-methylation(s) with alternating regio-specificity in dependence on the substrates. However, PFOMT catalyzed O-methylation was restricted to the meta-position of aromatic vicinal dihydroxy groups. PFOMT catalyzed the single O-methylation of the flavonoid quercetin to yield isorhamnetin as well as the phenylpropanoids trans-caffeate, 1-O-caffeoyl-β-D-glucose and caffeoyl-CoA to form ferulate, 1-O-feruloyl-β-D-glucose and feruloyl-CoA, respectively. Especially the O-methylation of 1-O-caffeoyl-β-D-glucose is very unique and had not yet been reported. Furthermore, PFOMT catalyzed dual sequential O-methylations of the flavonoids quercetagetin, myricetin and gossypetin generating quercetagetin 3',6-dimethyl ether, syringetin and gossypetin 3',8-dimethyl ether via corresponding monomethylated intermediates which is also a unique feature of the PFOMT compared to other class I OMT's. The PFOMT has been suggested to form a subclade within the class I OMT's based on its broad substrate acceptance and phylogenetic analysis. Using site-directed mutagenesis, in silico docking experiments and crystalized PFOMT the reason behind the broad substrate range catalyzed by the dimeric PFOMT was found to lay in the structure of the N-terminus and a variable loop near the C-terminus. Only small changes in these two regions transformed the broad substrate specificity of the PFOMT into the narrow substrate specificity of a CCoAOMT.
   enzyme: caffeate O-methyltransferase [Fragaria x ananassa], encoded by G-10750; evidence: PMID 12083877, 12220266, 9684364, 16798852, 22474217. Note: A study of the metabolism of furaneol in detached ripening strawberry fruits demonstrated the incorporation of radioactively-labeled S-adenosyl-L-methionine (SAM) and furaneol into methoxyfuraneol, suggesting the activity of a methyltransferase enzyme [PMID 11368615]. An enzyme responsible for the activity was partially purified from Fragaria x ananassa. A native molecular mass of 80 kDa was determined by gel permeation chromatography, compatible with a homodimer consisting of two 40 kDa subunits, which is typical for plant O-methyltransferases. The enzyme did not require any cofactors. However, the partially-purified enzyme had a rather high Km for furaneol, of 5mM. In a subsequent study a cDNA clone encoding the enzyme was isolated from a cDNA library prepared from Fragaria x ananassa fruits at the pink-ripening stage. Northern analysis showed that the transcript accumulates only in ripening fruits and is absent in root, leaf, petiole and flower. Upon sequencing, it was found that the gene has been sequenced before in a study of ripening-related genes in strawberry. The protein was expressed in Escherichia coli as a GST-fusion protein and shown to function in the catalytic methylation of furaneol (enol form) (HDMF) to mesifurane (enol form) (DMMF), with a much lower Km of 450 μM that that observed for the partially-purified enzyme. It is assumed that the enzyme acts only on the enolic form of furaneol. Using the cauliflower mosaic virus to up- and down-regulate the enzyme, it was found that FaOMT is the sole enzyme involved in the methylation of HDMF, as the reduction of FaOMT mRNA lead to a near total absence of mesofurane production. In addition, the enzyme appears to participate in the formation of ferulate in the fruit. Further proof for the functional role of the enzyme in mesifurane biosynthesis was a strong correlation between expression of the gene and mesifurane content.
   enzyme: caffeate 3-O-methyltransferase [Populus trichocarpa], encoded by COMT1 (JGI-834247); evidence: PMID 18926792. Note: PtCOMT1 is a member of a family of S-adenosyl-L-methionine (AdoMet)-dependent enzymes known as caffeate/5-hydroxyferulate 3/5-O-methyltransferases. Recombinant PtCOMT1 catalyzed the production of ferulate from trans-caffeate in vitro and LC-MS analysis of the resulting products indicated that this 3-O-methylated product (ferulate) was predominant and that neither caffeic nor ferulic acid had been subjected to 4-O-methylation. In addition, although the protein sequence of PtCOMT1 has ~85% amino acid similarity with a (iso)eugenol 4-O-methyltransferase (IEMT) from Clarkia breweri, it has different in vitro substrate preferences and shows no activity with isoeugenol. It is important to note that at least one enzyme from this COMT family that showed significant activity on caffeate and 5-hydroxyferulate in vitro showed different substrate preferences in planta [PMID 10480380, 10692459]. There is a second close homolog of this enzyme in Populus trichocarpa, PtCOMT2, that shares the same substrate preferences.
   enzyme: trans-caffeate O-methyltransferase [Arabidopsis thaliana], encoded by AT4G26220; evidence: PMID 23416302, 23644174. Note: The CCoAOMT7 (AT4G26220) gene of Arabidopsis thaliana col belongs to a group of Mg2+-dependent low molecular weight (23–27 kDa) methyltransferases with a preference for caffeoyl coenzyme A esters known as CCoAOMTs. The gene was cloned and functionally expressed in Escherichia coli, and the recombinant protein was purified to homogeneity. The purified protein was able to methylate trans-caffeoyl-CoA as expected, but was much more active with luteolin (3-fold) and quercetin (2-fold). The enzyme was also active with the flavanone (2S)-eriodictyol (at half the activity with trans-caffeoyl-CoA). Rather unusally, the enzyme could methylate this substrate at either the 3' or 4' positions,forming homoeriodictyol and (2S)-hesperetin, respectively. The was used as part of an engineered pathway for the production of scopoletin. The recombinant E. coli strain was able to produce 6.6 mg/L scopoletin in 60 h when 1 mM trans-caffeate was fed, indicating that the enzyme is functional in vivo and can utilize the Escherichia coli endogenous S-adenosyl-L-methionine as the methyl donor.
   enzyme: caffeate o-methyltransferase [Arabidopsis thaliana], encoded by OMT1 (AT5G54160); evidence: PMID 10700397, 12777055. Note: This enzyme has been shown to act as a 3'-O-methyltransferase on a variety of substrates, based both on in vitro assays and mutant phenotypes. The substrates characterized to date are quercetin [PMID 10700397, 12777055], myricetin, and caffeic acid, 5-OH-ferulic acid, 5-OH-coniferaldehyde, and 5-OH-coniferyl alcohol. Another papers identifies the enzyme as a flavonol 3'-methyltransferase.
   enzyme: caffeate O-methyltransferase [Arabidopsis thaliana], encoded by OMT1 (AT5G54160); evidence: PMID 10700397, 12777055. Note: This enzyme has been shown to act as a 3'-O-methyltransferase on a variety of substrates, based both on in vitro assays and mutant phenotypes. The substrates characterized to date are quercetin [PMID 10700397, 12777055], myricetin, and caffeic acid, 5-OH-ferulic acid, 5-OH-coniferaldehyde, and 5-OH-coniferyl alcohol. Another papers identifies the enzyme as a flavonol 3'-methyltransferase.
   enzyme: caffeate 3-O-methyltransferase [Populus trichocarpa], encoded by COMT2 (JGI-824484); evidence: PMID 18926792. Note: PtCOMT2 is a member of a family of S-adenosyl-L-methionine (AdoMet)-dependent enzymes known as caffeate/5-hydroxyferulate 3/5-O-methyltransferases. Recombinant PtCOMT2 catalyzed the production of ferulate from trans-caffeate in vitro and LC-MS analysis of the resulting products indicated that this 3-O-methylated product (ferulate) was predominant and that neither caffeic nor ferulic acid had been subjected to 4-O-methylation. In addition, although the protein sequence of PtCOMT2 has ~83% amino acid similarity with a (iso)eugenol 4-O-methyltransferase (IEMT) from Clarkia breweri, it has different in vitro substrate preferences and shows no activity with isoeugenol. It is important to note that at least one enzyme from this COMT family that showed significant activity on caffeate and 5-hydroxyferulate in vitro showed different substrate preferences in planta [PMID 10480380, 10692459]. There is a second close homolog of this enzyme in Populus trichocarpa, PtCOMT1, that shares the same substrate preferences.
